# 
Type: protein
Organism: Homo sapiens
Identifier: Q5T7P8
Protein name: Synaptotagmin-6

Curated causal relations that act on it:
PRKCB (Protein kinase C beta type) up-regulates the activity of  by phosphorylation at Thr417 (RRLKKKKtTIKKNTL), Thr418 (RLKKKKTtIKKNTLN), Thr283 (DRKCKLQtRVHRKTL).
  Evidence (PMID 16111671; Homo sapiens, spermatozoon): We have previously reported that synaptotagmin VI is present in human sperm cells and that a recombinant protein containing the C2A and C2B domains abrogates acrosomal exocytosis in permeabilized spermatozoa, an effect that was regulated by phosphorylation. We found by site-directed mutagenesis that Thr418 and/or Thr419 in the polybasic region (KKKTTIK) of the C2B domain--a key region for the function of synaptotagmins--are the PKC target that regulates its inhibitory effect on acrosomal exocytosis. Similarly, we showed that Thr284 in the polybasic region of C2A (KCKLQTR) is the target for PKC-mediated phosphorylation in this domain.
  Evidence (PMID 16111671; Homo sapiens, spermatozoon): We found by site-directed mutagenesis that Thr418 and/or Thr419 in the polybasic region (KKKTTIK) of the C2B domain--a key region for the function of synaptotagmins--are the PKC target that regulates its inhibitory effect on acrosomal exocytosis. Similarly, we showed that Thr284 in the polybasic region of C2A (KCKLQTR) is the target for PKC-mediated phosphorylation in this domain.